Pathway figure: Transcriptomic dissection reveals wide spread differential expression in chickpea during early time points of Fusarium oxysporum f. sp. ciceri Race 1 attack
Paper: Transcriptomic dissection reveals wide spread differential expression in chickpea during early time points of Fusarium oxysporum f. sp. ciceri Race 1 attack. Sumanti Gupta, et al. PLoS One. 2017;12(5):e0178164. PMC5460890, F10
Automatic matches of the figure's words to Homo sapiens gene names (unchecked): CEBPZ, PPM1A, FUS, TMEM37, EMP2, SLC7A2, BAG6, MAP2K3, GYPA, MAP2K7, ABI2, SLC26A4, ABI3, LIPI, MYB, HSF1, HSF4, RORC, RASGRF2, ACSL5, APEX1, ACSL1, RHBDF2

Caption: Inset: Network generated by pathway studio software showing interaction between signaling regulatory components. Manual integrated network showing interaction and interconnections between signaling related components (green box, black bordered yellow star). CAM5 (Calmodulin protein 5), CAM7 (Calmodulin protein 7), HSF1 (Heat shock factor 1), HSP101 (Heat shock protein 101), HSP70 (Heat shock protein 70), GRF2 (14-3-3 G box binding protein), MYB5 (MYB transcription factor), MYB108 (MYB transcription factor), WRKY41 (WRKY transcription factor), RAP2.3 (Ethylene responsive transcription factor 2b), DREB1A (CRT/DRE binding factor 4), NDPK2 (Nucleoside diphosphate kinase), CSN5A (COP9 Signalosome 5A), ARAC3 (GTPase).
